GA Response Pathway Leading to Gene Expression in Cereal Aleurone Cells.ABA, abscisic acid
Gibberellin Signaling. Neil Olszewski, et al. Plant Cell. 2002;14(Suppl):s61-s80. PMC151248, F4

Possible Homo sapiens genes, matched automatically to the figure's text: GNAL, GNAT1, GNAI2, GNAI3, GNA15, GNAT2, GNAQ, GNAS, GNAI1, GNAT3, GNAZ, GNA14, GNA11, GNAO1
